Disruption, neurotransmitter release leads to Impairment, Learning and memory
Key event relationship 2955, AOP-Wiki
Upstream event: Disruption, neurotransmitter release
Downstream event: Impairment, Learning and memory

Taxa (evidence): Rattus norvegicus (moderate), Mus musculus (moderate)
Life stages: All life stages (high)
Sex: Unspecific (high)

Part of:
- Activation of MEK-ERK1/2 leads to deficits in learning and cognition via disrupted neurotransmitter release (AOP 499)
- Binding and activation of GPER leading to learning and memory impairments (AOP 535)

Description:
Neurotransmitters and their receptors are essential for brain functioning, learning, and memory. Catecholamines, including dopamine and norepinephrine, are the main neurotransmitters that mediate a variety of central nervous system (CNS) functions, such as motor control, cognition, emotion, memory processing, and endocrine modulation, determined by recent molecular genetic approaches in mice (Handra et al., 2019).

Evidence collection:
This KER was identified as part of an Environmental Protection Agency effort to represent putative AOPs from peer-reviewed literature which were heretofore unrepresented in the AOP-Wiki. The KER is referenced in publications which were cited in the originating work for the putative AOP "Activation of MEK-ERK1/2 leads to deficits in learning and cognition via ROS and apoptosis", Katherine von Stackelberg & Elizabeth Guzy & Tian Chu & Birgit Claus Henn, 2015. Exposure to Mixtures of Metals and Neurodevelopmental Outcomes: A Multidisciplinary Review Using an Adverse Outcome Pathway Framework, Risk Analysis, John Wiley & Sons, vol. 35(6), pages 971-1016, June.
This evidence was assembled from a literature search relying on standard search engines such as PubMed, Web of Science, Google Scholar, Environmental Index, Scopus, Toxline, and Toxnet and the search strategy included terms related to metal mixtures, individual metals (e.g., arsenic, lead, manganese, and cadmium), neurodevelopmental health outcomes, and associated Medical Subject Headings (MeSH) terms.

Biological plausibility:
The N-methyl-D-aspartate receptor (NMDAR) plays an essential role in hippocampus-mediated learning and memory, based on studies showing that intra-ventricular administration of an NMDAR antagonist (aminophosphonovaleric acid (APV)) in rats resulted in spatial learning impairments similar to those encountered with hippocampal lesions (Morris et al., 1982; Morris et al., 1986).
Memory acquisition is considered to involve both short-term changes in electrical properties and long-term structural alterations in synapses. Short-term changes may include LTP and LTD whereas long-term morphological alterations may involve synaptogenesis and neuropil growth (Burns and Augustine 1995; Edwards 1995). Since BDNF significantly modulates both forms of synaptic changes and the expression is upregulated during memory acquisition, as described above, it may play a role in learning and memory (Lo DC 1995; Thoenen 1995; McAllister et al., 1999).
Cortical acetylcholine release increases (1) during acquisition but not during recall of a rewarded operant behavior (Orsetti et al., 1996), (2) during acquisition of operant tasks when demands on attentional processing are high (Muir et al., 1996), (3) during conditioned taste aversion (Miranda et al., 2003), and (4) during performance of visual attentional tasks (Himmelheber et al., 2001). It has been also related to attentional effort (Himmelheber et al., 2001). Furthermore, in the hippocampus, ACh release increases during the performance of a learned spatial memory task (Ragozzino et al., 1996; Stancampiano R, et al., 1999) and the increase is positively correlated to performance improvement during task learning (Fadda et al., 2000), showing that cholinergic neurons are modified functionally during learning and become progressively more active. Also, the initial use of a place strategy coincided with an immediate increase in hippocampus ACh release (Chang and Gold 2003). Furthermore, as rewarded spontaneous alternation testing progressed, a switch to a repetitive response strategy accompanied an increase in striatum ACh release (Pych JC et al., 2005).
The release of acetylcholine in different brain areas appears to be involved in processes of attention (Marrosu et al., 1995), detection of novelty or saliency (Baxter et al., 1999), and during the consolidation of different types of long-term memory (Power 2004; McIntyre et al., 2003; Hasselmo 1999).

Empirical evidence:
Miranda 2007 reviews many studies which demonstrate the activation of neurotransmitters such as glutamate, noradrenaline, and dopamine in several types of learning and during several stages of memory formation. The results of innumerable studies indicate that during memory formation different regions of the brain act in coordinated fashion through different neurotransmission systems (Miranda 2007).
Targeted knockout of the NMDAR in the hippocampus impairs spatial learning (Neal and Guilarte 2010), lending further support to the role of the NMDAR in hippocampus-mediated learning processes.
A neurotransmitter system that has been previously linked with the cognitive functions is the glutamate NMDA receptor system (May Simera and Levin 2003; Li et al., 2013). In 1991, Izquierdo, with the help of NMDA receptor antagonists (which impaired spatial working memory), concluded that if repeatedly stimulated, this system can regulate cognition (Izquierdo 1991). What is more, it was observed that blocking the NMDA receptor induces a resembling degree of memory impairment as the excision of the hippocampus (Lupușoru et al., 2017).
Learning-induced increases of ACh in the hippocampus and cortex have two important characteristics that strongly suggest that these increases are involved in memory consolidation (Power et al., 2003). First, the ACh increases induced during acquisition persist for at least 15 min after the end of the task (Orsetti et al., 1996; Ragozzino et al., 1996; Kopf et al., 2001; Miranda and Bermúdez-Rattoni 1999; Toumane et al., 1988). It is well established that during this posttraining period memory consolidation is strongly influenced by endogenous hormones and is highly susceptible to disruption and modulation by pharmacological interventions (McGaugh and Izquierdo 2000; McGaugh 2000). Furthermore, the persistence of the ACh levels in the hippocampus and cortex is correlated with the duration of these structures’ involvement in memory consolidation (Power et al., 2003).

References:
A. Toumane, T. Durkin, A. Marighetto, D. Galey, R. Jaffard Differential hippocampal and cortical cholinergic activation during the acquisition, retention, reversal and extinction of a spatial discrimination in an 8-arm radial maze by mice Behavioural Brain Research, 30 (1988), pp. 225-234
Ann E. Power, Almira Vazdarjanova, James L. McGaugh, Muscarinic cholinergic influences in memory consolidation, Neurobiology of Learning and Memory, Volume 80, Issue 3, 2003, Pages 178-193, ISSN 1074-7427
Baxter MG, et al. Impairments in conditioned stimulus processing and conditioned responding after combined selective removal of hippocampal and neocortical cholinergic input. Behav Neurosci. 1999;113:486.
Burns ME, Augustine GJ. Synaptic structure and function: dynamic organization yields architectural precision. Cell 1995; 83: 187–94.
Chang Q, Gold PE. Switching memory systems during learning: changes in patterns of brain acetylcholine release in the hippocampus and striatum in rats. J Neurosci. 2003;23:3001.
Dalley JW, et al. Distinct changes in cortical acetylcholine and noradrenaline efflux during contingent and noncontingent performance of a visual attentional task. J Neurosci. 2001;21:4908.
Edwards FA. Anatomy and electrophysiology of fast central synapses lead to a structural model for long-term potentiation. Physiological Reviews 1995; 75: 759–87.
Fadda F, Cocco S, Stancampiano R. A physiological method to selectively decrease brain serotonin release. Brain Res Brain Res Protoc. 2000;5:219.
Handra, Claudia, et al. "The connection between different neurotransmitters involved in cognitive processes." Farmacia 67.2 (2019): 193-201.
Hasselmo ME. Neuromodulation: acetylcholine and memory consolidation. Trends Cogn Sci. 1999;3:351.
Himmelheber AM, Sarter M, Bruno JP. Increases in cortical acetylcholine release during sustained attention performance in rats. Brain Res Cogn Brain Res. 2000;9:313.
Izquierdo, Ivan. "Role of NMDA receptors in memory." Trends in Pharmacological Sciences 12.4 (1991): 128-129.
J.L. McGaugh Memory—a century of consolidation Science, 287 (2000), pp. 248-251
J.L. McGaugh, I. Izquierdo The contribution of pharmacology to research on the mechanisms of memory formation Trends in Pharmacological Sciences, 21 (2000), pp. 208-210
Li S, Nai Q, Lipina TV, Roder JC, Liu F, α7nAchR/NMDAR coupling affects NMDAR function and object recognition. Mol Brain, 2013, 6: 1-10.
Lo DC. Neurotrophic factors and synaptic plasticity. Neuron 1995; 15: 979–81.
Lupușoru CE, Popa EG, Sandu RB, Buca BR, Mititelu-Tarțău L, Lupușoru RV, The influence of Bidens tripartita extracts on psychomotor abilities and cognitive functions in rats. Farmacia, 2017; 65(2): 284-288.
M.I. Miranda, F. Bermúdez-Rattoni Reversible inactivation of the nucleus basalis magnocellularis induces disruption of cortical acetylcholine release and acquisition, but not retrieval, of aversive memories Proceedings of the National Academy of Sciences of the United States of America, 96 (1999), pp. 6478-6482
Marrosu F, et al. Microdialysis measurement of cortical and hippocampal acetylcholine release during sleep–wake cycle in freely moving cats. Brain Res. 1995;671:329.
May-Simera H, Levin ED, NMDA systems in the amygdala and piriform cortex and nicotinic effects on memory function. Cogn Brain Res., 2003; 17:475-483
McAllister AK, Katz LC, Lo DC. Neurotrophins and synaptic plasticity. Annual Review of Neuroscience 1999; 22: 295–318
McIntyre CK, Marriott LK, Gold PE. Cooperation between memory systems: acetylcholine release in the amygdala correlates positively with performance on a hippocampus-dependent task. Behav Neurosci. 2003;117:320.
Miranda MI, et al. Role of cholinergic system on the construction of memories: taste memory encoding. Neurobiol Learn Mem. 2003;80:211.
Miranda MI. Changes in Neurotransmitter Extracellular Levels during Memory Formation. In: Bermúdez-Rattoni F, editor. Neural Plasticity and Memory: From Genes to Brain Imaging. Boca Raton (FL): CRC Press/Taylor & Francis; 2007. Chapter 7.
Morris RG, Garrud P, Rawlins JN, O’Keefe J (1982) Place navigation impaired in rats with hippocampal lesions. Nature 297:681–683
Morris RGM, Anderson E, Lynch GS, Baudry M (1986) Selective impairment of learning and blockade of long-term potentiation by an N-methyl-D-aspartate receptor antagonist, AP5. Nature 319:774–776
Muir JL, Everitt BJ, Robbins TW. The cerebral cortex of the rat and visual attentional function: dissociable effects of mediofrontal, cingulate, anterior dorsolateral, and parietal cortex lesions on a five-choice serial reaction time task. Cereb Cortex. 1996;6:470.
Neal AP, Guilarte TR. Molecular neurobiology of lead (Pb2+): Effects on synaptic function. Molecular Neurobiology, 2010; 42:151–160.
Orsetti M, Casamenti F, Pepeu G. Enhanced acetylcholine release in the hippocampus and cortex during acquisition of an operant behavior. Brain Res. 1996;724:89.
Power AE. Muscarinic cholinergic contribution to memory consolidation: with attention to involvement of the basolateral amygdala. Curr Med Chem. 2004;11:987.
Pych JC, et al. Acetylcholine release in hippocampus and striatum during testing on a rewarded spontaneous alternation task. Neurobiol Learn Mem. 2005;84:93.
Ragozzino ME, Unick KE, Gold PE. Hippocampal acetylcholine release during memory testing in rats: augmentation by glucose. Proc Natl Acad Sci USA. 1996;93:4693.
S. Kopf, M. Buchholzer, M. Hilgert, K. Loffelholz, J. Klein Glucose plus choline improves passive avoidance behavior and increases hippocampal acetylcholine release in mice Neuroscience, 103 (2001), pp. 365-371
Stancampiano R, et al. Serotonin and acetylcholine release response in the rat hippocampus during a spatial memory task. Neuroscience. 1999;89:1135.
Thoenen H. Neurotrophins and neuronal plasticity. Science 1995; 270: 593–8.